Organism: Homo sapiens

Regulation collected from pathway and interaction resources:
1. AR (Androgen receptor) regulates transcription of [this gene product] [HTRIdb; PMID 20610535]
2. FOXP3 (Forkhead box protein P3) regulates transcription of [this gene product] [HTRIdb; PMID 20554955]

Intercellular roles and location: intracellular, transmembrane

Target: COX16
Identifier: Q9P0S2
Protein name: Cytochrome c oxidase assembly protein COX16 homolog, mitochondrial